MNXR120286: reaction in the MetaNetX namespace

Reaction: prostaglandin G2 (MNXM1103934) + a reduced two electron carrier (MNXM36) = prostaglandin H2 (MNXM730289) + Acceptor (MNXM8975) + H2O (WATER)
Not balanced or not checked.

The same reaction in each source database:
- MetaCyc RXN-16677: prostaglandin G2 + a reduced two electron carrier => prostaglandin H2 + an oxidized electron carrier + H2O
- ModelSEED rxn48559: H2O + Prostaglandin H2 + Acceptor = PGG2 + Donor-H2
